# SELENOP
Organism: Homo sapiens
Identifier: P49908
Protein name: Selenoprotein P

Regulation collected from pathway and interaction resources:
- FOXO1 (Forkhead box protein O1) acts on SELENOP [SPIKE; PMID 17986386]
- HNF4A (Hepatocyte nuclear factor 4-alpha) acts on SELENOP [SPIKE; PMID 18163890]
- FOXO1 (Forkhead box protein O1) induces transcription of SELENOP [ExTRI, NTNU.Curated, TFe, DoRothEA confidence A; PMID 17986386, 18972406, 21185807, 24257750]
- SMAD3 (SMAD family member 3) represses transcription of SELENOP [ExTRI, NTNU.Curated, TFactS, DoRothEA confidence D; PMID 11568450, 11733012]
- SMAD4 (SMAD family member 4) represses transcription of SELENOP [NTNU.Curated, TFactS, DoRothEA confidence D; PMID 11568450, 11733012]
- FOXO3 (Forkhead box protein O3) induces transcription of SELENOP [ExTRI, NTNU.Curated; PMID 24257750]
- HNF4A (Hepatocyte nuclear factor 4-alpha) induces transcription of SELENOP [ENCODE-proximal, ExTRI, HOCOMOCO, NTNU.Curated, PAZAR, ReMap, TFe, DoRothEA confidence A; PMID 18972406]
- NR3C1 (Glucocorticoid receptor) represses transcription of SELENOP [ExTRI, NTNU.Curated; PMID 19513589]
- SP1 (Transcription factor Sp1) induces transcription of SELENOP [ExTRI, NTNU.Curated; PMID 9361018]

Intercellular roles and location: ecm, intracellular, secreted, secreted enzyme